Automatic matches of the figure's words to Homo sapiens gene names (unchecked): CYTL1, CCR2, SOX9
Automatic matches of the figure's words to Mus musculus gene names (unchecked): Cytl1, Ccr2, Sox9

Caption: Putative signalling pathway of Ctyl1. Cytl1 appears to act on the CCR2 receptor to activate ERK signalling and downstream transcriptional activation of Sox9 and insulin-like growth factor 1. Alternatively, Cytl1 might also act via the TGF-beta-Smad signalling pathway, independent of CCR2, to activate downstream transcriptional activation of Sox9 and insulin-like growth factor 1
Paper: Protein Cytl1: its role in chondrogenesis, cartilage homeostasis, and disease. Sipin Zhu, et al. Cell Mol Life Sci. 2019;76(18):3515-3523. PMC6697716, F6
Pathway figure: Putative signalling pathway of Ctyl1
